# malonyl-[acp] decarboxylase
KEGG ortholog K00646
Symbol: pksF, curC, aprD, corD
EC: 4.1.1.124

Functional classification
  KEGG Orthology (KO) > Brite Hierarchies > Protein families: metabolism > Polyketide biosynthesis proteins
  Enzymes > 4. Lyases > 4.1  Carbon-carbon lyases > 4.1.1  Carboxy-lyases > 4.1.1.124  malonyl-[acp] decarboxylase
  Polyketide biosynthesis proteins > Polyketide tailoring proteins > beta-Branched incorporating proteins

Genes in model organisms
  Bacillus subtilis subsp. subtilis 168: pksF

Cross-references
  COG: COG0304

References
  Butcher RA et al. The identification of bacillaene, the product of the PksX megacomplex in Bacillus subtilis. Proc Natl Acad Sci U S A 104:1506-9 (2007) doi:10.1073/pnas.0610503104
  Calderone CT et al. Convergence of isoprene and polyketide biosynthetic machinery: isoprenyl-S-carrier proteins in the pksX pathway of Bacillus subtilis. Proc Natl Acad Sci U S A 103:8977-82 (2006) doi:10.1073/pnas.0603148103
  Calderone CT. Isoprenoid-like alkylations in polyketide biosynthesis. Nat Prod Rep 25:845-53 (2008) doi:10.1039/b807243d
  Maloney FP et al. Anatomy of the beta-branching enzyme of polyketide biosynthesis and its interaction with an acyl-ACP substrate. Proc Natl Acad Sci U S A 113:10316-21 (2016) doi:10.1073/pnas.1607210113
  Grindberg RV et al. Single cell genome amplification accelerates identification of the apratoxin biosynthetic pathway from a complex microbial assemblage. PLoS One 6:e18565 (2011) doi:10.1371/journal.pone.0018565
  Erol O et al. Biosynthesis of the myxobacterial antibiotic corallopyronin A. Chembiochem 11:1253-65 (2010) doi:10.1002/cbic.201000085
